Glutathione biosynthesis in Yersinia enterocolitica serotype O:8 / biotype 1B (strain NCTC 13174 / 8081)

Class: Sulfur metabolism

Sub-pathway: glutathione from L-cysteine and L-glutamate
Step 1 of 2: Glutamate--cysteine ligase, gene gshA (YE0838), UniProt A1JK14, EC 6.3.2.2
  L-cysteine + L-glutamate + ATP = gamma-L-glutamyl-L-cysteine + ADP + phosphate + H(+) [RHEA:13285]
  Evidence for the pathway: by sequence model
